A KEGG ortholog group

Functional classification
KEGG Orthology (KO) > Brite Hierarchies > Protein families: signaling and cellular processes > Ion channels
Ion channels > Voltage-gated cation channels > Potassium channel, two-pore domain (K2P)

The ortholog described above: potassium channel subfamily K member 18
KEGG ortholog K20007
Symbol: KCNK18, K2P18.1

Genes in model organisms
Homo sapiens (human): KCNK18
Mus musculus (house mouse): Kcnk18
Rattus norvegicus (rat): Kcnk18
Danio rerio (zebrafish): kcnk18

Cross-references
GO: 0015269 0022841
TC: 1.A.1.18.1

References
Sano Y et al. A novel two-pore domain K+ channel, TRESK, is localized in the spinal cord. J Biol Chem 278:27406-12 (2003) doi:10.1074/jbc.M206810200
